Text mining of the figure suggests these Homo sapiens genes: ROCK1, ROCK2, RHO, RHOD, RHOA, RHOB, RHOC, TGFB1, TGFB2, TGFB3, MIR155, SHC1, SHC2, SHC3, SHC4, GRB2, XYLT2, SOS1, SOS2, MIR143, MAPK7, ITK, SLC22A3

Caption: Non-canonical TGF-beta signalling pathways. miRNA class implications on non-canonical signalling pathways ERK and rho and the possibilities of fine-tuning, amplifying, or abrogating growth factor signalling
Paper: Signalling pathways in a nutshell: from pathogenesis to therapeutical implications in prostate cancer. Aviv Philip Goncharov, et al. Ann Med. 2025 May 15;57(1). PMC12082737, F2
Pathway figure: Non-canonical TGF-beta signalling pathways
